Structure of the JAK2-STAT5 pathway model proposed
A systems biology approach to analyse amplification in the JAK2-STAT5 signalling pathway. Julio Vera, et al. BMC Syst Biol. 2008;2:38-38. PMC2386439, F1

Structure of the JAK2-STAT5 pathway model proposed. Legend: Epo: concentration of Epo in the extracellular medium; EJ: fraction of non-activated EpoR/JAK2 complex; pEpJ: fraction of activated EpoR/JAK2 complex; S: fraction of non-activated and non-dimerised STAT5 in the cytosol; DpS: fraction of activated and dimerised STAT5 in the cytosol; DpSnc: fraction of activated and dimerised STAT5 inside the nucleus.

Candidate Homo sapiens genes, from OCR of the figure and alias matching: EPOR, STAT5B, EPO, STAT5A
